MetaCyc pathway: protein Pupylation and dePupylation

3 reactions in ModelSEED biochemistry, ordered through shared intermediates.

1. rxn45186 | unnamed reaction | H2O + Pup-C-terminal-L-glutamine <=> NH3 + alpha-Aminoadipate carrier protein LysW | EC 3.5.1.119
2. rxn47447 | unnamed reaction | ATP + alpha-Aminoadipate carrier protein LysW + Protein-L-lysine <=> ADP + Phosphate + H+ + N6-Pup-gamma-L-glutamyl-protein-L-lysine | EC 6.3.1.19
3. rxn40682 | unnamed reaction | H2O + N6-Pup-gamma-L-glutamyl-protein-L-lysine <=> alpha-Aminoadipate carrier protein LysW + Protein-L-lysine | EC 3.4.99.M1

Classes: Protein Modification; Macromolecule Modification